Conversion of major constituents in the stem cuticular wax biosynthetic pathway
Cuticular Waxes of Arabidopsis. Matthew A. Jenks, et al. Arabidopsis Book. 2002;1:e0016. PMC3243341, F3

Conversion of major constituents in the stem cuticular wax biosynthetic pathway. [1] 3-ketoacyl-ACP synthetase II (KASII), [2] palmitoyl-ACP thioesterase, [3] stearoyl-ACP thioesterase, [4] acyl-CoA synthetase, [5–12] each a unique chain-length-specific acyl-CoA elongase complex (presumed similar to FAS having four major subunits), [13] primary alcohol generating acyl-CoA reductase, [14] aldehyde generating acyl-CoA reductase, [15] aldehyde decarbonylase, [16] alkane hydrolase, [17] secondary alcohol oxidase, [18] acyl-CoA thioesterase, [19] fatty acyl-CoA:fatty alcohol transacylase ().

Text mining of the figure suggests these Homo sapiens genes: C2, ACY1, CS, C3
